# crenolanib
Type: synthetic organic

Targets:
- colony stimulating factor 1 receptor [CSF1R] (inhibitor, inhibition; pKd 7.5; human; PMID 22745105)
- fms related receptor tyrosine kinase 3 [FLT3] (inhibitor, inhibition; pKd 9.1; human; PMID 22745105)
- KIT proto-oncogene, receptor tyrosine kinase [KIT] (inhibitor, inhibition; pKd 7.1; human; PMID 22745105)
- platelet derived growth factor receptor alpha [PDGFRA] (inhibitor, inhibition; pKd 8.7; human; PMID 22745105)
- platelet derived growth factor receptor beta [PDGFRB] (inhibitor, inhibition; pKd 8.5; human; PMID 22745105)